A glycan

Properties:
* Mass: 1201.1 (Cer)
* Composition: (Gal)3 (Glc)1 (GlcNAc)2 (LFuc)1 (Cer)1

Classification:
* Glycan epitopes [br08111.html]

Name of this glycan: IV3(Galb1-3[Fuca1-4]GlcNAc)-nLc4-Cer
KEGG glycan G00981
Also called: (Gal)3 (Glc)1 (GlcNAc)2 (LFuc)1 (Cer)1

Cross-references:
* CCSD
* GlyTouCan: G77632HJ
* JCGGDB: JCGG-STR024054
* GlycoEpitope: EP0007
